LuxO regulon
Vibrio vulnificus MO6-24/O, CollecTF

Regulator gene: A0A0H0Y234

Activated targets (1):
- VVMO6_03374: site GTTGCACCTAGCAAG at NC_014966.1:474417-474431, Luciferase reporter assay, Site directed mutagenesis, Visual sequence inspection, PMID 16971386
